LINC00562 (Homo sapiens): relations recorded in Comparative Toxicogenomics Database

LINC00562 is affected by aristolochic acid A [PMID 33212167].